Frontotemporal Dementia and Glucose Metabolism
Frontotemporal Dementia and Glucose Metabolism. Liam Rodney Garrett, et al. Front Neurosci. 2022;16:812222. PMC8906510, F2

Routes of glucose metabolism in cells. Upon entering a cell via a glucose transporter (GLUT) glucose is phosphorylated by hexokinase entrapping glucose-phosphate. This is then metabolized into glycogen (left), along the pentose phosphate pathway (right) or via glycolysis (center). Glycolysis results in the formation of pyruvate which can be interconverted into lactate through the action of lactate dehydrogenase enzymes. Pyruvate can also enter mitochondria, where it is converted into AcetylCoA through the action of pyruvate dehydrogenase which in turn fuels the tricarboxylic acid cycle (TCAC). The TCAC cycle generates NADH and FADH2 which are required to supply electrons to the electron transport chain (ETC). The ETC generates a proton gradient across the inner mitochondrial membrane, which is used to power the production of ATP by complex V, an ATP synthase. HK, hexokinase; PDHK4, pyruvate dehydrogenase kinase 4; LDH, lactate dehydrogenase; MCT, monocarboxylate transporter; PDH, pyruvate dehydrogenase; TCAC, tricarboxylic acid cycle; PFKFB3, 6-phosphofructo-2-kinase/fructose-2, 6-biphosphatase 3; PPP, pentose phosphate pathway; ETC, electron transport chain; AcetylCoA, Acetyl coenzyme A; NADH, nicotinamide adenine dinucleotide; FADH2, flavin adenine dinucleotide; ATP, Adenosine triphosphate; ADP, Adenosine diphosphate. Created with: BioRender.com.
